Nitrate reduction (assimilation) in Escherichia coli O157:H7 (strain EC4115 / EHEC)

Class: Nitrogen metabolism

Member: Cytochrome c-552, gene nrfA (ECH74115_5575), UniProt B5Z1D1, EC 1.7.2.2
  6 Fe(III)-[cytochrome c] + NH4(+) + 2 H2O = 6 Fe(II)-[cytochrome c] + nitrite + 8 H(+) [RHEA:13089]
  Cofactors: Ca(2+), heme c
  Location: Periplasm
  Function: Catalyzes the reduction of nitrite to ammonia, consuming six electrons in the process.
  Evidence for the pathway: by sequence model
